Curated chemical-gene interactions, Comparative Toxicogenomics Database
Organism: Mus musculus

The compound results in increased expression of mRNA:
- Esr1 (PMID 15922381)

The compound results in increased expression of protein:
- Esr1 (PMID 15922381)

Compound: bromoethane (MeSH C037311)
